MNXR150072: S-adenosyl-L-methionine:cobalt-precorrin-6B C15-methyltransferase (C12-decarboxylating)

Reaction: S-adenosyl-L-homocysteine + CO2 + Co-precorrin-7 = S-adenosyl-L-methionine + Co-precorrin-6B
Mass and charge balanced.
Compounds:
- S-adenosyl-L-homocysteine (MNXM1102167; chebi:57856), C14H20N6O5S, charge 0, SMILES NC1=NC=NC2=C1N=CN2[C@@H]1O[C@H](CSCC[C@H]([NH3+])C(=O)[O-])[C@@H](O)[C@H]1O
- CO2 (MNXM13; chebi:16526), CO2, charge 0, SMILES O=C=O
- Co-precorrin-7 (MNXM47444; chebi:70791), C44H50CoN4O14, charge -6, SMILES CC1=C(CCC(=O)[O-])C2=[N+]3[C@@]1(C)CC1=C(CCC(=O)[O-])[C@](C)(CC(=O)[O-])C4=[N+]1[Co-2]31N3C(=C4)[C@@H](CCC(=O)[O-])[C@](C)(CC(=O)[O-])[C@]3(C)[C@H]3[C@H](CC(=O)[O-])[C@@](C)(CCC(=O)[O-])C(=[N+]31)C2C
- S-adenosyl-L-methionine (MNXM1363767; chebi:59789), C15H23N6O5S, charge 1, SMILES C[S+](CC[C@H]([NH3+])C(=O)[O-])C[C@H]1O[C@@H](N2C=NC3=C2N=CN=C3N)[C@H](O)[C@@H]1O
- Co-precorrin-6B (MNXM733197; chebi:72780), C44H47CoN4O16, charge -7, SMILES C[C@]1(CC(=O)[O-])C(CCC(=O)[O-])=C2C[C@@]3(C)C(CC(=O)[O-])=C(CCC(=O)[O-])C4=[N+]3[Co-2]35N6C(=CC1=[N+]23)[C@@H](CCC(=O)[O-])[C@](C)(CC(=O)[O-])[C@]6(C)[C@H]1[C@H](CC(=O)[O-])[C@@](C)(CCC(=O)[O-])C(=[N+]15)C4
EC numbers: 2.1.1.196 (cobalt-precorrin-6B (C(15))-methyltransferase [decarboxylating])

The same reaction in each source database:
- KEGG R07774 (S-adenosyl-L-methionine:cobalt-precorrin-6B C15-methyltransferase (C12-decarboxylating)): Cobalt-dihydro-precorrin 6 + S-Adenosyl-L-methionine <=> Cobalt-precorrin 7 + S-Adenosyl-L-homocysteine + CO2
- Rhea 36067: Co-precorrin-6B + S-adenosyl-L-methionine = Co-precorrin-7 + S-adenosyl-L-homocysteine + CO2
- ModelSEED rxn39859 (S-adenosyl-L-methionine:cobalt-precorrin-6B C15-methyltransferase (C12-decarboxylating)): S-Adenosyl-L-methionine + Cobalt-precorrin 6B = CO2 + S-Adenosyl-homocysteine + Cobalt-precorrin 7
